MNXR159586: Transport of MetArgLeu, Extracellular

Reaction: PMF [side 1] + Methionyl-Arginyl-Leucine [side 1] = PMF [side 2] + Methionyl-Arginyl-Leucine [side 2]
Mass and charge balanced. Transport between compartments.
Compounds:
- PMF (MNXM01; mnx:PMF), H, charge 1, SMILES [H+]
- Methionyl-Arginyl-Leucine (MNXM744793; biggM:metargleu), C17H35N6O4S, charge 1, SMILES CSCC[C@@H](N)C(=O)N[C@@H](CCCNC(N)=[NH2+])C(=O)N[C@H](CC(C)C)C(=O)O

The same reaction in each source database:
- BiGG METARGLEUt (Transport of MetArgLeu, Extracellular): H+ [cytosol] + Methionyl-Arginyl-Leucine [cytosol] = H+ [extracellular] + Methionyl-Arginyl-Leucine [extracellular]
